Organism: Homo sapiens
Source: Almen2009, classes

Members (4):
1. PKD1, PKD1L1, PKD1L2, PKD1L3

Category: AuxillaryTransportUnit;PKD1